Endogenous Cyclin D1 Promotes the Rate of Onset and Magnitude of Mitogenic Signaling via Akt1 Ser473 Phosphorylation.
Source: Biofactoid, through Pathway Commons. Organism: Homo sapiens.
Genes (2): AKT1, CCND1
Pathway Commons derived these pairs by rule from the database's reactions. Any PMIDs belong to those reactions, and may not test the pair.

Binary relations derived from the pathway's reactions:
CCND1 controls phosphorylation of AKT1.